adenine and adenosine salvage VI

Organism: Homo sapiens
Source: HumanCyc 17.1

Identifier: PWY-6619
Pathway class: Adenine and Adenosine Salvage
Evidence: computational, experimental
References: PMID 8577746

Summary:
Adenosine nucleotides can be synthesized de novo. In that route AMP (AMP) is synthesized via IMP (IMP) and adenylosuccinate, which is converted to AMP by the action of adenylosuccinate lyase (see superpathway of adenosine nucleotides de novo biosynthesis II). Note that the free base adenine or the ribonucleoside adenosine are not produced via the de novo pathway. Many organisms can also recycle adenosine nucleotides by a combination of degradation and salvage pathways. The degradation pathways are responsible for the conversion of the nucleotides to the nucleoside (adenosine) and free base form (adenine), and further degradation to compounds that can be catabolized to basic building blocks (for example, see adenosine nucleotides degradation II). However, both adenosine and adenine can be salvaged by certain enzymes, and be converted back to nucleotide form. The enzyme adenosine kinase (EC 2.7.1.20) can phosphorylate adenosine directly to the mono-nucleotide AMP. The enzyme has been described in bacteria, yeast, plants and animals [PMID 5092557, 8577746, 11115893, 16511094, 17869216, 19329636]. Other routes from adenosine to AMP involve two steps, and are described in adenine and adenosine salvage I and adenine and adenosine salvage II. Either of these routes enables the organism to salvage the degradation products of adenosine nucleotides, and recycle them back to nucleotide form.

Reaction steps:
1. adenosine + ATP => ADP + H+ + AMP (EC 2.7.1.20; ADENOSINE-KINASE-RXN)
   enzyme: adenosine kinase, encoded by ADK. Note: Adenosine kinase is an abundant enzyme in mammalian tissues that catalyzes the transfer of the γ-phosphate from ATP to adenosine, thereby serving as a regulator of concentrations of both extracellular adenosine and intracellular adenine nucleotides. cDNAs encoding the human enzyme has been cloned [PMID 8577746, 9070863]. The cDNA was expressed in E. coli and produced soluble active enzyme that catalyzed the phosphorylation of adenosine with high specific activity in vitro [PMID 9070863]. There are 2 ADK transcripts that encode a 345-amino acid form and a 362-amino acid form of the enzyme. These 2 alternately spliced forms differ only at the 5' end, where the first four encoded residues of the short form are replaced by 21 residues in the long form. When expressed, both isoforms of the enzyme phosphorylated adenosine with identical kinetics and both required Mg2+ for activity [PMID 9070863].

Genes (1): ADK
